ap2a1 (ZFIN:ZDB-GENE-090302-2)
Organism: Danio rerio
Type: Gene Ontology causal activity model

Annotated activities:
- ap2a1 acts causally upstream of or within dorsal/ventral pattern formation [PMID 22484487]
- ap2a1 acts causally upstream of or within hematopoietic stem cell differentiation [PMID 27797851]
- ap2a1 acts causally upstream of or within dorsal/ventral axis specification [PMID 22484487]